An enzyme

[Reaction]
tropine + NADP+ = tropinone + NADPH + H+

[Reactions in KEGG]
Tropine + NADP+ <=> Tropinone + NADPH + H+ (R02832)

[Substrates]
tropine; NADP+

[Products]
tropinone; NADPH; H+

[Pathways]
Tropane, piperidine and pyridine alkaloid biosynthesis (map00960)
Metabolic pathways (map01100)
Biosynthesis of secondary metabolites (map01110)

The enzyme described above: tropinone reductase I
EC 1.1.1.206
Class: Oxidoreductases > Acting on the CH-OH group of donors > With NAD+ or NADP+ as acceptor
Systematic name: tropine:NADP+ 3alpha-oxidoreductase
Also called: tropine dehydrogenase; tropinone reductase (ambiguous); TR-I

[Comment]
Also oxidizes other tropan-3alpha-ols, but not the corresponding beta-derivatives [1]. This enzyme along with EC 1.1.1.236, tropinone reductase II, represents a branch point in tropane alkaloid metabolism [4]. Tropine (the product of EC 1.1.1.206) is incorporated into hyoscyamine and scopolamine whereas pseudotropine (the product of EC 1.1.1.236) is the first specific metabolite on the pathway to the calystegines [4]. Both enzymes are always found together in any given tropane-alkaloid-producing species, have a common substrate, tropinone, and are strictly stereospecific [3].

[Orthologs]
tropinone reductase I (TR1, K08081): Arabidopsis AT1G07440, AT1G07450, AT2G29150, AT2G29260, AT2G29290, AT2G29300, AT2G29310, AT2G29320, TRI, AT2G29340, SAG13, AT2G29360, AT2G29370, AT2G30670, AT5G06060

[History]
EC 1.1.1.206 created 1984, modified 2007

[References]
Koelen KJ and Gross GG. Partial purification and properties of tropine dehydrogenase from root cultures of Datura stramonium. Planta Med 44:227-30 (1982) PMID:17402126
Couladis MM Friesen JB et al. Enzymes catalysing the reduction of tropinone to tropine and psi-tropine isolated from the roots of Datura innoxia. Pytochemistry 30:801-805 (1991)
Nakajima K et al. Two tropinone reductases with different stereospecificities are short-chain dehydrogenases evolved from a common ancestor. Proc Natl Acad Sci U S A 90:9591-5 (1993) PMID:8415746
Drager B. Tropinone reductases, enzymes at the branch point of tropane alkaloid metabolism. Phytochemistry 67:327-37 (2006) PMID:16426652
